A KEGG ortholog group

[Pathways]
* Fanconi anemia pathway (map03460)

[Diseases]
* Fanconi anemia (H00238)

[Functional classification]
* KEGG Orthology (KO) > Brite Hierarchies > Protein families: genetic information processing > DNA repair and recombination proteins
* DNA repair and recombination proteins > Eukaryotic type > DSBR (double strand breaks repair) > FA (Fanconi anemia) pathway > FANCD2-I complex

Name of this ortholog: fanconi anemia group D2 protein
KEGG ortholog K10891
Symbol: FANCD2

[Genes in model organisms]
* Homo sapiens (human): FANCD2
* Mus musculus (house mouse): Fancd2
* Drosophila melanogaster (fruit fly): Fancd2
* Caenorhabditis elegans (nematode): fcd-2
* Arabidopsis thaliana (thale cress): AT4G14970
* Rattus norvegicus (rat): Fancd2
* Danio rerio (zebrafish): fancd2
* Oryza sativa japonica (Japanese rice): 4342426

[References]
* Timmers C et al. Positional cloning of a novel Fanconi anemia gene, FANCD2. Mol Cell 7:241-8 (2001) doi:10.1016/S1097-2765(01)00172-1
* Hussain S et al. Direct interaction of FANCD2 with BRCA2 in DNA damage response pathways. Hum Mol Genet 13:1241-8 (2004) doi:10.1093/hmg/ddh135
